Text mining of the figure suggests these Homo sapiens genes: PEPC, PMVK, KLHL27

Caption: Summarized natural and heterologous pathways for beta-carotene production investigated herein. (A). V. natriegens naturally encodes the MEP (2-C-methyl-d-erythritol-4-phosphate) pathway (green, left). The L. acidophilus MVA (mevalonate) pathway was heterologously-expressed to provide more IPP/DMAPP precursor (yellow, right). These precursors eventually fed into the heterologously-expressed V. campbellii beta-carotene biosynthesis pathway (blue, bottom). Heterologously-expressed genes (by common/heterologous names) are in bold red; see , for gene IDs and enzyme names. (B). Layout of plasmids pJV-ß-carotene (top) and pJV-ß-carotene-MVA (top plus bottom). Beta-carotene biosynthetic genes overlap. Abbreviations: G-3-P, D-glyceraldehyde-3-phosphate; DXP, 1-deoxy-D-xylulose-5-phosphate; MEP, 2-C-methyl-d-erythritol-4-phosphate; MEPPC, 4-(cytidine 5’-diphospho)-2-C-methyl-d-erythritol; PMEPPC, 2-phospho-4-(cytidine 5’-diphospho)-2-C-methyl-d-erythritol; MEcycloPP, 2-C-methyl-d-erythritol 2,4-cyclodiphosphate; HMBPP, 1-hydroxy-2-methyl-2-butenyl 4-diphosphate; IPP, isopentenyl diphosphate; DMAPP, dimethylallyl diphosphate; GPP, geranyl diphosphate; FPP, farnesyl diphosphate; GGPP, geranylgeranyl diphosphate; HMG-CoA, 3-hydroxy-3-methylglutaryl-CoA; MVA, mevalonate [,,,,,,].
Paper: Exploiting the Feedstock Flexibility of the Emergent Synthetic Biology Chassis Vibrio natriegens for Engineered Natural Product Production. Gregory A. Ellis, et al. Mar Drugs. 2019 Dec;17(12):679. PMC6950413, F1
Pathway figure: Summarized natural and heterologous pathways for beta-carotene production investigated herein
